glycolysis V (Pyrococcus)

14 reactions in ModelSEED biochemistry, ordered through shared intermediates.

1. 2-phospho-D-glycerate hydro-lyase (phosphoenolpyruvate-forming) (rxn00459): 2-Phospho-D-glycerate <=> H2O + Phosphoenolpyruvate. EC 4.2.1.11; dG'0 -0.8 +/- 0.3 kcal/mol (openTECR)
2. ATP:pyruvate,water phosphotransferase (rxn00147): H2O + ATP + Pyruvate <=> Phosphate + AMP + Phosphoenolpyruvate + 2 H+. EC 2.7.9.2; dG'0 -2.5 +/- 0.0 kcal/mol (openTECR)
3. ATP:pyruvate 2-O-phosphotransferase (rxn00148): ATP + Pyruvate <=> ADP + Phosphoenolpyruvate + H+. EC 2.7.1.40; dG'0 4.7 +/- 1.1 kcal/mol (openTECR)
4. 2-Phospho-D-glycerate 2,3-phosphomutase (rxn01106): 2-Phospho-D-glycerate <=> 3-Phosphoglycerate. EC 5.4.2.1, 5.4.2.11, 5.4.2.12; dG'0 -1.4 +/- 0.2 kcal/mol (openTECR)
5. beta-D-Glucose 6-phosphate ketol-isomerase (rxn02380): beta-D-Glucose 6-phosphate <=> D-fructose-6-phosphate. EC 5.3.1.9; dG'0 0.7 +/- 0.3 kcal/mol (openTECR)
6. ADP:D-glucose 6-phosphotransferase (rxn04042): ADP + D-Glucose <=> AMP + H+ + D-glucose-6-phosphate. EC 2.7.1.147; dG'0 -3.4 +/- 1.5 kcal/mol (dGPredictor)
7. Glucose 6 Phosphate Isomerase (rxn33838): D-glucose-6-phosphate <=> beta-D-Fructose 6-phosphate. EC 5.3.1.9; dG'0 0.7 +/- 0.3 kcal/mol (openTECR)
8. ADP:D-fructose-6-phosphate 1-phosphotransferase (rxn15952): ADP + beta-D-Fructose 6-phosphate <=> AMP + H+ + beta-D-Fructose 1,6-bisphosphate. EC 2.7.1.146; dG'0 -5.4 +/- 0.3 kcal/mol (eQuilibrator)
9. beta-D-fructose-1,6-bisphosphate D-glyceraldehyde-3-phosphate-lyase (glycerone-phosphate-forming) (rxn15116): beta-D-Fructose 1,6-bisphosphate <=> Glycerone-phosphate + Glyceraldehyde3-phosphate. EC 4.1.2.13; dG'0 5.6 +/- 0.5 kcal/mol (openTECR)
10. D-glyceraldehyde-3-phosphate aldose-ketose-isomerase (rxn00747): Glyceraldehyde3-phosphate <=> Glycerone-phosphate. EC 5.3.1.1; dG'0 -1.9 +/- 0.1 kcal/mol (openTECR)
11. glucose-6-phosphate isomerase (rxn20522): beta-D-Glucose 6-phosphate <=> beta-D-Fructose 6-phosphate. EC 5.3.1.9; dG'0 0.7 +/- 0.3 kcal/mol (openTECR)
12. unnamed reaction (rxn41481): Phosphate + AMP + 2 H+ => H2O + ATP + Pyruvate. EC 2.7.9.2; dG'0 -286.3 +/- 1.5 kcal/mol (dGPredictor)
13. unnamed reaction (rxn47178): ADP + H+ => ATP + Pyruvate. dG'0 -293.0 +/- 1.5 kcal/mol (dGPredictor)
14. glyceraldehyde-3-phosphate dehydrogenase (ferredoxin) (rxn17211): H2O + Glyceraldehyde3-phosphate + 2 Oxidized-ferredoxins <=> 3 H+ + 3-Phosphoglycerate + 2 Reduced-ferredoxins. EC 1.2.7.6

Classes: Generation of Precursor Metabolite and Energy

Contained in: Glycolysis

Contains: D-sorbitol biosynthesis I